Organism: Salmonella typhimurium (strain LT2 / SGSC1412 / ATCC 700720)

Member: Phosphoglycerol transferase I, gene mdoB (STM4541), UniProt Q8ZJX6, EC 2.7.8.20
  a phosphatidylglycerol + a membrane-derived-oligosaccharide D-glucose = a 1,2-diacyl-sn-glycerol + a membrane-derived-oligosaccharide 6-(glycerophospho)-D-glucose.
  Location: Cell inner membrane; Multi-pass membrane protein
  Evidence for the pathway: by sequence model
Member: Glucans biosynthesis protein C, gene mdoC (STM1149), UniProt Q8ZQ27, EC 2.1.-.-
  Location: Cell membrane; Multi-pass membrane protein
  Function: Necessary for the succinyl substitution of periplasmic glucans. Could catalyze the transfer of succinyl residues from the cytoplasmic side of the membrane to the nascent glucan backbones on the periplasmic side of the membrane.
  Evidence for the pathway: by sequence model
Member: Glucans biosynthesis protein D, gene mdoD (STM1622), UniProt Q8ZPB3
  Location: Periplasm
  Function: Probably involved in the control of the structural glucose backbone of osmoregulated periplasmic glucans (OPGs).
Member: Glucans biosynthesis protein G, gene mdoG (STM1150), UniProt P67557
  Location: Periplasm
  Function: Involved in the biosynthesis of osmoregulated periplasmic glucans (OPGs).
Member: Glucans biosynthesis glucosyltransferase H, gene mdoH (STM1151), UniProt Q8ZQ26, EC 2.4.1.-
  Location: Cell inner membrane; Multi-pass membrane protein
  Function: Involved in the biosynthesis of osmoregulated periplasmic glucans (OPGs).
  Evidence for the pathway: by sequence model

Pathway: osmoregulated periplasmic glucan (OPG) biosynthesis (glycan metabolism) in Salmonella typhimurium (strain LT2 / SGSC1412 / ATCC 700720).
